DNA-directed RNA polymerase subunit omega (rpoZ, b3649, UniProt P0A800); also called RNAP omega subunit, RNA polymerase omega subunit, Transcriptase subunit omega

Organism: Escherichia coli K-12 MG1655
EC: 2.7.7.6
Location: Cytoplasmic
General function: Involved in DNA-directed RNA polymerase activity
Specific function: Promotes RNA polymerase assembly. Latches the N- and C- terminal regions of the beta' subunit thereby facilitating its interaction with the beta and alpha subunits

Reactions
Adenosine triphosphate + RNA <=> Pyrophosphate + RNA
Nucleoside triphosphate + RNA <=> Pyrophosphate

Metabolites
Adenosine triphosphate; Cytidine triphosphate; Guanosine triphosphate; Pyrophosphate; Uridine triphosphate

Gene Ontology
Function: binding; catalytic activity; DNA binding; DNA-directed RNA polymerase activity; nucleic acid binding; nucleotidyltransferase activity; RNA polymerase activity; transferase activity; transferase activity, transferring phosphorus-containing groups
Process: biosynthetic process; cellular macromolecule biosynthetic process; macromolecule biosynthetic process; metabolic process; transcription; transcription, DNA-dependent

References
PMID 9278503, PMID 7686882, PMID 3549461, PMID 16738553, PMID 2549050